Organisms with evidence: Avena strigosa
Source: PlantCyc 17.0

Reaction steps:
1. S-adenosyl-L-methionine + anthranilate => H+ + S-adenosyl-L-homocysteine + N-methylanthranilate (EC 2.1.1.111)
   enzyme: anthranilate N-methyltransferase [Ruta graveolens], encoded by ANMT; evidence: PMID 17988223. Note: A cDNA clone was isolated from Ruta cells and expressed in E.coli. The recombinant protein was shown to encode a SAM dependent anthranilate N-methyltransferase. It has narrow specificity for anthranilate and does not methylate catechol, salicilate and other substrates. The enzyme was expressed in all organs of the plant, mainly associated with the vascular tissues.
   enzyme: anthranilate N-methyltransferase [Avena strigosa], encoded by SAD9; located in cytosol; evidence: PMID 23532069. Note: The gene encoding an anthranilate N-methyltransferase MT1 (SAD9) catalyzing the formation of N-methylanthranilate from anthranilate and being involved in the formation of avenacin A-1 was identified in mutants of Avena strigosa. The sad9 mutant produced a weak purple fluorescence consistent with the fluorescence of anthranilate indicating that the methylation step was missing. The confirmation of the molecular function as anthranilate N-methyltransferase was demonstrated with the recombinant MT1 protein expressed in E. coli. MT1 showed high affinity towards anthranilate and did not accept other anthranilate derivatives. Furthermore, the co-expression of MT1 and the N-methylanthranilate glucosyltransferase (UGT74H5) in Nicotiana benthamiana resulted in the formation of N-methylanthraniloyl-β-D-glucopyranose, a compound not found in this plant. The subcellular location was determined using antisera raised against MT1 and revealed a presence in the cytosol.
2. N-methylanthranilate + UDP-α-D-glucose => N-methylanthraniloyl-β-D-glucopyranose + UDP (EC 2.4.1)
   enzyme: UDP-glucose: N-methylanthranilate glucosyltransferase [Avena strigosa], encoded by SAD10; evidence: PMID 23258535. Note: The cDNA encoding a UDP-glucose: N-methylanthranilate glucosyltransferase (UGT74H5) was identified utilizing the EST collection established from roots of Avena strigosa. The gene was recombinant expressed in E. coli, purified to homogeneity and its catalytic properties determined. It was demonstrated that UGT74H5 catalyzed the glucosylation of N-methylanthranilate forming N-methylanthraniloyl-β-D-glucopyranose utilizing the glucose donor UDP-α-D-glucose in the process. The biochemical and genetic data indicate the involvement of UGT74H6 in the avenacin biosynthetic pathway(s) with focus on the avenacins acylated with N-methylanthranilate generating avenacin A-1 and avenacin B-1. As a less effective side-reaction UGT74H6 also glucosylated anthranilate to form the corresponding glucoside, i.e. anthraniloyl-O-glucopyranose. The involvement of UGT74H5 in avenacin biosynthesis was indicated by its co-expression with other avenacin biosynthetic genes and its location within the avenacin gene cluster, especially its closeness to the SCPL-acyltransferase (SAD7) which utilizes N-methylanthraniloyl-β-D-glucopyranose in the avenacin biosynthesis. UGT74H5 was strongly expressed in root tips of Avena, which is also the confirmed location for avenacin biosynthesis.
   enzyme: UDP-glucose: N-methylanthranilate glucosyltransferase [Avena strigosa], encoded by UGT74H6; evidence: PMID 23258535. Note: The cDNA encoding a UDP-glucose: benzoate glucosyltransferase (UGT74H6) was identified utilizing the EST collection established from roots of Avena strigosa. The gene was recombinant expressed in E. coli, purified to homogeneity and its catalytic properties determined. It was demonstrated that UGT74H6 catalyzed the glucosylation of benzoate forming benzoyl-β-D-glucopyranose and utilizing the glucose donor UDP-α-D-glucose in the process. The enzyme was also able to convert N-methylanthranilate to N-methylanthraniloyl-β-D-glucopyranose using UDP-α-D-glucose as glucose donor. The biochemical and genetic data indicate the involvement of UGT74H6 in the avenacin biosynthetic pathway(s) with focus on the avenacins acylated with benzoate, i.e. avenacin A-2 and avenacin B-2. Since UGT74H6 also glucosylated N-methylanthranilate to yield N-methylanthraniloyl-β-D-glucopyranose it may also be involved and functionally redundant to the major N-methylanthranilate glucosyltransferase (UGT74H5) generating the N-methylanthranilate acylated avenacins.

Genes (4): ANMT, SAD9, SAD10, UGT74H6

Pathway name: N-methylanthraniloyl-β-D-glucopyranose biosynthesis

Identifier: PWY-7463
Pathway class: Phytoalexin Biosynthesis
Part of: superpathway of avenacin A biosynthesis
Linked pathways: anthraniloyl-O-glucopyranose -> des-methyl avenacin A-1 biosynthesis; N-methylanthraniloyl-β-D-glucopyranose -> avenacin A-1 biosynthesis
Expected taxonomic range: Avena
References: PMID 16995908, 22639586, 21876149, 21443624, 20835386, 10536024, 15148404, 20040536, 23532069, 23258535

Summary:
Avenacins are triterpene glucosides which act as phytoalexins and allelopathic agents conferring resistance against soil-borne pathogens and influencing the development of close neighbors [PMID 10536024, 16995908]. The occurrence of the phytoalexic avenacins appears to be restricted to the genus Avena which is an expression of a highly specialized defense biochemistry. In general, triterpenes are valued compounds with a wide range of commercial applications and because of that in the focus of metabolic engineering. One of the major goals is to re-introduce lost traits of resistance into cultivated crops [PMID 22639586]. As a general rule genes in plant biochemical pathways, unlike bacterial biochemical pathways, have been regarded as unlinked. However, the avenacin biosynthesis appears to be carried out by an avenacin biosynthetic gene cluster which implies a high degree of coordination regarding avenacin synthesis, transport and sequestration, all of which must be precisely orchestrated in time and space between different cell organelles and compartments [PMID 21876149, 15148404, 21443624, 20040536]. The formation of N-methylanthraniloyl-β-D-glucopyranose (this pathway) as acyl-donor is critical for the biosynthesis of avenacin A-1 (see avenacin A-1 biosynthesis). It has been demonstrated that the C-21 acylation of the avenacin skeleton is pivotal for the biological activity of this antimicrobial agent [PMID 20835386]. The N-methylation of anthranilate is the first step in the pathway. This reaction is catalyzed by the anthranilate N-methyltransferase (MT1) which is encoded by SAD9, a component of the avenacin biosynthetic gene cluster promoting avenacin A-1 biosynthesis [PMID 23532069]. The MT1 protein demonstrated strict affinity towards anthranilate and did not N-methylate any other anthranilate derivatives. Mutants of SAD9, i.e. sad9 were unable to produce N-methylanthranilate as shown by the purple fluorescence indicative for unmethylated anthranilate which accumulates in sad9 mutants. Co-expression of three SAD gens, i.e. SAD9 (anthranilate N-methyltransferase), SAD10 (N-methylanthranilate glucosyltransferase) and SAD7 (des-acyl avenacin A acyltransferase) demonstrated that those SAD genes are involved in consecutive steps of the acylation of avenacin and that a loss of any of them resulted in enhanced disease susceptibility of the respective mutant [PMID 23532069]. The subsequent glucosylation of N-methylanthranilate is catalyzed by two glucosyltransferases, SAD10 (UGT74H5) and UGT74H6. SAD10 appears to be included in the avenacin biosynthetic gene cluster but UGT74H6, although catalyzing the same reaction, albeit with lower efficiency, may have other or additional biochemical functions in Avena [PMID 23258535].
